# 1-pyrroline-4-hydroxy-2-carboxylate deaminase
EC 3.5.4.22
Class: Hydrolases > Acting on carbon-nitrogen bonds, other than peptide bonds > In cyclic amidines
Systematic name: 1-pyrroline-4-hydroxy-2-carboxylate aminohydrolase (ring-opening)
Also called: HPC deaminase; 1-pyrroline-4-hydroxy-2-carboxylate aminohydrolase (decyclizing)

## Reaction
1-pyrroline-4-hydroxy-2-carboxylate + H2O = 2,5-dioxopentanoate + NH3

## Reactions in KEGG
1-Pyrroline-4-hydroxy-2-carboxylate + H2O <=> 2,5-Dioxopentanoate + Ammonia (R02280)

## Substrates
1-pyrroline-4-hydroxy-2-carboxylate; H2O

## Products
2,5-dioxopentanoate; NH3

## Pathways
D-Amino acid metabolism (map00470)
Metabolic pathways (map01100)

## Orthologs
1-pyrroline-4-hydroxy-2-carboxylate deaminase (lhpC, K21062)

## History
EC 3.5.4.22 created 1976

## References
Singh RM and Adams E. Enzymatic deamination of delta-1-pyrroline-4-hydroxy-2-carboxylate to 2,5-dioxovalerate (alpha-ketoglutaric semialdehyde). J Biol Chem 240:4344-51 (1965) PMID:5845838
Singh RM and Adams E. Isolation and identification of 2,5-dioxovalerate, an intermediate in the bacterial oxidation of hydroxyproline. J Biol Chem 240:4352-6 (1965) PMID:5845839
